Organism: Homo sapiens

Regulation collected from pathway and interaction resources:
- FOXP3 (Forkhead box protein P3) regulates transcription of [this gene product] [HTRIdb; PMID 20554955]

Intercellular roles and location: plasma membrane, receptor

Target: TRAV8-4
Identifier: P01737
Protein name: T cell receptor alpha variable 8-4